A KEGG ortholog group

Name of this ortholog: small nucleolar RNA SNORA69
KEGG ortholog K26361
Symbol: SNORA69, U69

[Genes in model organisms]
  Homo sapiens (human): 124900396, SNORA69
  Mus musculus (house mouse): Snora69
  Rattus norvegicus (rat): 120099449
